Ebp (MGI:MGI:107822)
GO-CAM causal activity model. Organism: Mus musculus.

Annotated activities:
- Ebp has C-8 sterol isomerase activity [mutant phenotype: PMID 10391218]
- Ebp acts causally upstream of or within sterol biosynthetic process [curator inference: PMID 8798407]
- Ebp acts causally upstream of or within hemopoiesis [mutant phenotype: PMID 10987663]
Other statements:
- Ebp (located in endoplasmic reticulum membrane) [match to sequence model: PMID 8798407]